Automatic matches of the figure's words to Homo sapiens gene names (unchecked): C1S, C2, C4A, C4B, CD55, CD46, CR2, CD59

Caption: The complement pathway. A schematic of the complement signaling pathway where all 3 pathways (classical, lectin, and alternative) converge on C3. The red, bolded inhibitory signs indicate points in the complement signaling cascade where pharmacologic inhibitors can be used to alter signaling within cells, while the red, unbolded inhibitory sign indicates regulatory proteins in the complement cascade.
Paper: Targeting the Complement Pathway as a Therapeutic Strategy in Lung Cancer. Emily K. Kleczko, et al. Front Immunol. 2019;10:954. PMC6522855, F2
Pathway figure: Complement pathway
